Biotransformation rule bt0412: s-Triazine -> 3NH3 + 3HCOOH (EAWAG-BBD)

Aerobic Likelihood: Very likely
EAWAG-BBD Reaction(s):
spontaneous
Comments:
Based on M. Privman and P. Zuman (1994) Heterocycles 37(3):1637-1644.